camk1db (ZFIN:ZDB-GENE-070112-1872)
GO-CAM causal activity model. Organism: Danio rerio.

Annotated activities:
- camk1db acts causally upstream of or within chordate embryonic development [mutant phenotype: PMID 22107949]
Other statements:
- camk1db (located in cytosol) [direct assay: PMID 22107949]